A compound

[Properties]
  Formula: C35H45NO11
  Exact mass: 655.2993
  Mol weight: 655.73

[Reactions]
  Protorifamycin I <=> this compound (R06598)
  34a-Deoxy-rifamycin W <=> this compound (R06991)
  this compound <=> Rifamycin W-hemiacetal (R06992)
  this compound <=> Rifamycin Z (R06993)

[Pathways]
  Biosynthesis of ansamycins (map01051)
  Biosynthesis of secondary metabolites (map01110)

[Classification]
  Compounds with biological roles > Antibiotics > Polyketides and nonribosomal peptides > Ansamycins
  Lipids > PK  Polyketides > PK05 Ansamycins and related polyketides

This compound is Rifamycin W.
KEGG compound C12247

[Cross-references]
  CAS: 53904-81-7
  PubChem: 14392
  ChEBI: 32099
  LIPIDMAPS: LMPK05000008
  NIKKAJI: J92.550K
